2-hydroxy-1-(2-((9-(4-methylcyclohexyl)-9H-pyrido(4',3'-4,5)pyrrolo(2,3-d)pyrimidin-2-yl)amino)-7,8-dihydro-1,6-naphthyridin-6(5H)-yl)ethanone
Homo sapiens, Comparative Toxicogenomics Database, MeSH C000589290

2-hydroxy-1-(2-((9-(4-methylcyclohexyl)-9H-pyrido(4',3'-4,5)pyrrolo(2,3-d)pyrimidin-2-yl)amino)-7,8-dihydro-1,6-naphthyridin-6(5H)-yl)ethanone results in decreased phosphorylation of protein:
- FLT3, RB1, STAT5A, STAT5B (PMID 24526162)

Effects on cell and tissue processes:
- 2-hydroxy-1-(2-((9-(4-methylcyclohexyl)-9H-pyrido(4',3'-4,5)pyrrolo(2,3-d)pyrimidin-2-yl)amino)-7,8-dihydro-1,6-naphthyridin-6(5H)-yl)ethanone results in increased apoptotic process, in Blood, Cell Line, Tumor (PMID 24526162)
- 2-hydroxy-1-(2-((9-(4-methylcyclohexyl)-9H-pyrido(4',3'-4,5)pyrrolo(2,3-d)pyrimidin-2-yl)amino)-7,8-dihydro-1,6-naphthyridin-6(5H)-yl)ethanone results in decreased cell population proliferation, in Blood, Cell Line, Tumor (PMID 24526162)
- 2-hydroxy-1-(2-((9-(4-methylcyclohexyl)-9H-pyrido(4',3'-4,5)pyrrolo(2,3-d)pyrimidin-2-yl)amino)-7,8-dihydro-1,6-naphthyridin-6(5H)-yl)ethanone results in decreased cell population proliferation, in Breast, Cell Line, Tumor (PMID 24526162)
- 2-hydroxy-1-(2-((9-(4-methylcyclohexyl)-9H-pyrido(4',3'-4,5)pyrrolo(2,3-d)pyrimidin-2-yl)amino)-7,8-dihydro-1,6-naphthyridin-6(5H)-yl)ethanone results in decreased cell population proliferation, in U937 Cells (PMID 24526162)
- 2-hydroxy-1-(2-((9-(4-methylcyclohexyl)-9H-pyrido(4',3'-4,5)pyrrolo(2,3-d)pyrimidin-2-yl)amino)-7,8-dihydro-1,6-naphthyridin-6(5H)-yl)ethanone results in decreased cell population proliferation, in Colon, Cell Line, Tumor (PMID 24526162)
- 2-hydroxy-1-(2-((9-(4-methylcyclohexyl)-9H-pyrido(4',3'-4,5)pyrrolo(2,3-d)pyrimidin-2-yl)amino)-7,8-dihydro-1,6-naphthyridin-6(5H)-yl)ethanone results in increased negative regulation of mitotic cell cycle, in Blood, Cell Line, Tumor (PMID 24526162)
- 2-hydroxy-1-(2-((9-(4-methylcyclohexyl)-9H-pyrido(4',3'-4,5)pyrrolo(2,3-d)pyrimidin-2-yl)amino)-7,8-dihydro-1,6-naphthyridin-6(5H)-yl)ethanone results in increased negative regulation of mitotic cell cycle, in Colon, Cell Line, Tumor (PMID 24526162)
- 2-hydroxy-1-(2-((9-(4-methylcyclohexyl)-9H-pyrido(4',3'-4,5)pyrrolo(2,3-d)pyrimidin-2-yl)amino)-7,8-dihydro-1,6-naphthyridin-6(5H)-yl)ethanone results in increased negative regulation of mitotic cell cycle, in U937 Cells (PMID 24526162)
